Pathway: tRNA-queuosine biosynthesis
Organism: Clostridium botulinum (strain Alaska E43 / Type E3)

Class: tRNA modification

Member: S-adenosylmethionine:tRNA ribosyltransferase-isomerase, gene queA (CLH_0958), UniProt B2V339, EC 2.4.99.17
  7-aminomethyl-7-carbaguanosine(34) in tRNA + S-adenosyl-L-methionine = epoxyqueuosine(34) in tRNA + adenine + L-methionine + 2 H(+) [RHEA:32155]
  Location: Cytoplasm
  Function: Transfers and isomerizes the ribose moiety from AdoMet to the 7-aminomethyl group of 7-deazaguanine (preQ1-tRNA) to give epoxyqueuosine (oQ-tRNA).
  Evidence for the pathway: by sequence model
